Organism: Escherichia coli K-12 MG1655
Source: RegulonDB 14.5
Location: 2421325-2422601, forward strand
Promoter sequences: the transcription start is the capital letter

Genes in order:
1. folX (b2303): dihydroneopterin triphosphate 2'-epimerase
2. yfcH (b2304): epimerase family protein YfcH

Transcription units:
- folX, yfcH, from promoter folXp; repressed by FnrS. Weak evidence, PMID 16862137.

Operon: folX-yfcH
